S-adenosyl-L-methionine biosynthesis in Macaca fascicularis (Crab-eating macaque) (Cynomolgus monkey)

Class: Amino-acid biosynthesis

Sub-pathway: S-adenosyl-L-methionine from L-methionine
Step 1 of 1: S-adenosylmethionine synthase isoform type-2, gene MAT2A, UniProt Q4R924, EC 2.5.1.6
  L-methionine + ATP + H2O = S-adenosyl-L-methionine + phosphate + diphosphate [RHEA:21080]
  Cofactors: Mg(2+), K(+)
  Function: Catalyzes the formation of S-adenosylmethionine from methionine and ATP. The reaction comprises two steps that are both catalyzed by the same enzyme: formation of S-adenosylmethionine (AdoMet) and triphosphate, and subsequent hydrolysis of the triphosphate.
  Evidence for the pathway: by similarity
